SynGO synapse annotation of Gabrb1
GO-CAM causal activity model. Organism: Rattus norvegicus.
Rationale: Background: This paper studies neurons of the thalamic reticular nucleus. The authors use a pharmacological and channel properties charaterization approach to show that fast GABAergic IPSCs in RTN neurons are mediated by GABAARs that contain the beta1 subunit. Fig.1: Different populations of RTN neurons are recognized that show fast or slow channel decay kinetics. Fig.4+5: Neurons with fast and slow decay kinetics can be differentiated based on their sensitivity to beta2/3 subunit selective agent loreclezole. Neurons with fast decay kinetics are loreclezole-insensitive and are presumed to have the beta1 subunit. Fig.6: Cells that have fast decay kinetics express the beta1 subunit Fig.7: Cells that express the beta1 subunit have fast decay kinetics Authors conclude that fast GABAergic IPSCs in RTN neurons are mediated by GABAARs that contain the beta1 subunit.. Experimental description: "Thalamic slices were obtained from Sprague-Dawley rats (of either sex) ranging ..."
Gene products: Gabrb1

Annotated activities:
1. transmitter-gated monoatomic ion channel activity involved in regulation of postsynaptic membrane potential, enabled by Gabrb1 [patch-clamp recording, pharmacological assay: PMID 16469775]
   occurs in: GABA-ergic synapse (part of dorsal plus ventral thalamus) [PMID 16469775]